Caption: Mechanism of Golgi defects in AD. Increased BACE1 activity and/or decreased Aβ clearance from the extracellular space leads to the accumulation of Aβ. In turn, Aβ induces Ca2+ influx, which activates Calpain and induces cleavage of p35 to p25. Consequently, p25 activates CDK5, which in turn phosphorylates and inactivates the Golgi structural protein GRASP65 (i.e., pGRASP65). Inactivation of GRASP65 causes Golgi fragmentation, which alters trafficking of APP, and potentially the secretases, leading to increased Aβ production. This deleterious feedback loop (indicated by black arrows) would impair the integrity of the secretory pathway for sorting, trafficking and modifications of many essential proteins, which may compromise neuronal function, activate inflammatory responses, or cause neuronal cell death. Inhibition of CDK5 or expression of non-phosphorylatable GRASP65 mutants restores the normal Golgi morphology and reduces APP trafficking and Aβ production (indicated by green arrows). Therefore, rescue of the defective Golgi may delay AD development.
Paper: Golgi fragmentation in Alzheimer's disease. Gunjan Joshi, et al. Front Neurosci. 2015;9:340. PMC4585163, F2
Pathway figure: Mechanism of Golgi defects in AD
